Reaction: CO2 + 2 NADP(+) + Dodecanoyl-ACP + ACP + H2O = Decanoyl-ACP + Malonyl-acyl-carrierprotein- + 2 NADPH
Not balanced or not checked.

The same reaction in each source database:
- ModelSEED: 2 NADPH + 2 H+ + Decanoyl-ACP + Malonyl-acyl-carrierprotein- = H2O + 2 NADP + CO2 + Dodecanoyl-ACP + ACP

Names: fatty-acyl-ACP synthase (n-C12:0ACP), mitochondrial; FAS120ACPm; fatty-acyl-ACP synthase (n-C12:0ACP)

Source identifiers: ModelSEED rxn09439
MetaNetX MNXR136027
